Pathway: fatty acid biosynthesis
Organism: Escherichia coli O17:K52:H18 (strain UMN026 / ExPEC)

Class: Lipid metabolism

Member: 3-hydroxydecanoyl-[acyl-carrier-protein] dehydratase, gene fabA (ECUMN_1143), UniProt B7N3B6, EC 4.2.1.59, 5.3.3.14
  a (3R)-hydroxyacyl-[ACP] = a (2E)-enoyl-[ACP] + H2O [RHEA:13097]
  (3R)-hydroxydecanoyl-[ACP] = (2E)-decenoyl-[ACP] + H2O [RHEA:41860]
  (2E)-decenoyl-[ACP] = (3Z)-decenoyl-[ACP] [RHEA:23568]
  Location: Cytoplasm
  Evidence for the pathway: by sequence model
